Relations of Homo sapiens SCARNA22 in Comparative Toxicogenomics Database, through Pathway Commons

SCARNA22 is affected by bisphenol A [PMID 30903817]; potassium chromate [PMID 22714537].